# C8x-C8y:*-C6a:C8x+C8x-C8x+C8x; O2c-O1c:P1b-*:P1b-P1b
KEGG reaction class RC03521 (atom-type changes at the reaction centre, the different atoms and the matched atoms)

Substrate-product pairs:
- Deamino-NAD+ / Pyridinium-3,5-biscarboxylic acid mononucleotide

Reactions:
- Deamino-NAD+ + HCO3- <=> AMP + Pyridinium-3,5-biscarboxylic acid mononucleotide (R12017)
